ASL: innate immunity interactions
Curated in InnateDB. Organism: Homo sapiens.

- ASL interacts with WDYHV1 (physical association). two hybrid, PMID 25416956
- Complex of 13 interactors (physical association). tandem affinity purification, kidney cell line, PMID 19631370